RHEA:26068: 2-phosphinomethylmalate synthase

Enzyme classification: EC 2.3.3.18, 2-phosphinomethylmalate synthase
Equation: 3-(hydrohydroxyphosphoryl)pyruvate + acetyl-CoA + H2O = phosphinomethylmalate + CoA + H(+)
Left side:
- 3-(hydrohydroxyphosphoryl)pyruvate [3-[hydroxy(oxido)phosphoranyl]pyruvate(2−)]: CHEBI:58348; formula C3H3O5P, charge -2; SMILES O=C([O-])C(=O)C[PH](=O)[O-]
- acetyl-CoA [acetyl-CoA(4−)]: CHEBI:57288; formula C23H34N7O17P3S, charge -4; SMILES CC(=O)SCCNC(=O)CCNC(=O)[C@H](O)C(C)(C)COP(=O)([O-])OP(=O)([O-])OC[C@H]1O[C@@H](n2cnc3c(N)ncnc32)[C@H](O)[C@@H]1OP(=O)([O-])[O-]
- H2O [water]: CHEBI:15377; formula H2O, charge 0; SMILES O
Right side:
- phosphinomethylmalate [2-phosphinomethylmalate(3−)]: CHEBI:91181; formula C5H6O7P, charge -3; SMILES O=C([O-])CC(O)(C[PH](=O)[O-])C(=O)[O-]
- CoA [coenzyme A(4−)]: CHEBI:57287; formula C21H32N7O16P3S, charge -4; SMILES CC(C)(COP(=O)([O-])OP(=O)([O-])OC[C@H]1O[C@@H](n2cnc3c(N)ncnc32)[C@H](O)[C@@H]1OP(=O)([O-])[O-])[C@@H](O)C(=O)NCCC(=O)NCCS
- H(+) [hydron]: CHEBI:15378; formula H, charge 1; SMILES [H+]
Reaction SMILES (left to right): [H]P(=O)([O-])CC(=O)C(=O)[O-].CC(=O)SCCNC(=O)CCNC(=O)[C@H](O)C(C)(C)COP(=O)([O-])OP(=O)([O-])OC[C@H]1O[C@@H](N2C=NC3=C2N=CN=C3N)[C@H](O)[C@@H]1OP(=O)([O-])[O-].[H]O[H]>>[H]P(=O)([O-])CC(O)(CC(=O)[O-])C(=O)[O-].CC(C)(COP(=O)([O-])OP(=O)([O-])OC[C@H]1O[C@@H](N2C=NC3=C2N=CN=C3N)[C@H](O)[C@@H]1OP(=O)([O-])[O-])[C@@H](O)C(=O)NCCC(=O)NCCS.[H+]
Status: approved, chemically balanced.
Cross-references: MetaCyc RXN-10829

Enzymes curated in Swiss-Prot (1 proteins, 1 organisms):
- Streptomyces hygroscopicus: Pmms, 2-phosphinomethylmalate synthase (Q9LCB4; experimental; PMID:3170341, PMID:3781934)

Literature: PMID:3170341, PMID:1368511
